Pathway figure: Construction of the signaling network of cell migration regulators and their classification based on biological functions
Paper: RNAi-based functional selection identifies novel cell migration determinants dependent on PI3K and AKT pathways. Minchul Seo, et al. Nat Commun. 2014 Oct 28;5:5217-5217. PMC6581447, F2
Automatic matches of the figure's words to Homo sapiens gene names (unchecked): PPID, GFRA2, AKT3, CDH12, FRMD6, IRF4, PCYT1A, ABI2, SORBS1, ITGB8, PTPN14, VIM, TRIP10, IGF1R, LAIR1, ABL1, GNAL, ABL2, PTPN3, TPM3, APC, ITGAV, DES, NRP2, CDC42, ARHGAP5, CDK13, PTS, PAK4, RHO, ALK, ARHGAP26, CLIP1, IRGM, DGKZ, CORO1B, ADD1, CSNK1A1
Automatic matches of the figure's words to Mus musculus gene names (unchecked): Ppid, Gfra2, Akt3, Cdh12, Frmd6, Irf4, Pcyt1a, Abi2, Sorbs1, Itgb8, Ptpn14, Vim, Trip10, Igf1r, Lair1, Abl1, Gnal, Abl2, Ptpn3, ras, Tpm3, Apc, Itgav, Des, Pik3ca, Nrp2, Cdc42, Arhgap5, Actg1, Cdk13, Pts, Pak4, Rho, Alk, Arhgap26, Clip1, Dgkz, Rdx, Coro1b, Add1, Csnk1a1

Caption: (a) A relevant signaling network was constructed from the 91 cell migration-regulating genes identified by Ingenuity Pathway Analysis (IPA). Newly identified cell migration regulators were linked to various previously reported cell movement signaling components (yellow). Green, cell migration–accelerating genes; blue, cell migration–accelerating genes validated by siRNA; pink, cell migration-impairing genes; red, cell migration–impairing genes validated by siRNA study. PI3K and AKT are highlighted in brown. (b) The biological functions of cell migration regulators were categorized by IPA analysis, which showed; 41% were cell movement and morphology related, 21% were cellular assembly and organization related, 20% were cell-to-cell signaling related, and 18% were protein trafficking and molecular transport related.
